ZDHHC14, zinc finger, DHHC-type containing 14 (Macaca mulatta)

Lipid-related gene in the LIPID MAPS Proteome Database (LMP015023). Gene ID 700610. UniProt H9FZU9.

Alternate names: probable palmitoyltransferase ZDHHC14; putative palmitoyltransferase ZDHHC14;
Map Location: chromosome:4
EC Number: 2.3.1.225
Catalytic Activity: Palmitoyl-CoA + [protein]-L-cysteine = [protein]-S-palmitoyl-L-cysteine + CoA.
Similarity: Belongs to the DHHC palmitoyltransferase family.
Similarity: Contains 1 DHHC-type zinc finger.
Similarity: Contains DHHC-type zinc finger.
GO function: protein-cysteine S-palmitoyltransferase activity (IEA); zinc ion binding (IEA)
GO component: integral component of membrane (IEA)
Domains: Zinc finger, DHHC-type, palmitoyltransferase